Class I MHC
Type: complex
Organism: Homo sapiens
Identifier: SIGNOR-C425
Members: B2M, HLA1

Targets:
1. Class I MHC (complex) is a component of Class I MHC:Antigen (complex). PMID 33374673